Protein: SMAD1 (SMAD family member 1)
Organism: Homo sapiens
Source: PhosphoSitePlus regulatory sites
Protein type: DNA-binding; Transcription factor
UniProt: Q15797

Modified sites with a known effect (12):
- K116 ubiquitylation: CEFPFGSkQKEVCIN | domain MH1 | function: protein degradation | PMID 17963781
- K118 ubiquitylation: FPFGSKQkEVCINPY | domain MH1 | function: protein degradation | PMID 17963781
- S187 phosphorylation: NSHPFPHsPNSSYPN | function: intracellular localization | note: Erk-mediated phosphorylation inhibits the nuclear accumulation of Smad1. | PMID 9335504
- S195 phosphorylation: PNSSYPNsPGSSSST | function: intracellular localization | note: Erk-mediated phosphorylation inhibits the nuclear accumulation of Smad1. | PMID 9335504
- S206 phosphorylation: SSSTYPHsPTSSDPG | function: protein degradation; molecular association, regulation; ubiquitination; intracellular localization | process: transcription, altered | protein binding: YAP1 (induced) | PMID 17289590; 19914168; 9335504
- S214 phosphorylation: PTSSDPGsPFQMPAD | function: molecular association, regulation; intracellular localization | protein binding: YAP1 (induced) | note: Erk-mediated phosphorylation inhibits the nuclear accumulation of Smad1. | PMID 19914168; 9335504
- S239 phosphorylation: DPMTQDGsQPMDTNM | function: activity, induced; molecular association, regulation | process: DNA repair, induced; carcinogenesis, inhibited; apoptosis, induced; transcription, induced | protein binding: p53 (induced); PPPM1A (induced) | PMID 22588298
- K269 ubiquitylation: AVAYEEPkHWCSIVY | domain MH2 | function: protein degradation | PMID 17963781
- T322 phosphorylation: SNVNRNStIENTRRH | domain MH2 | function: activity, inhibited; phosphorylation | note: phosphorylation of the site inhibits phosphorylation of the C-terminal domain of SMAD1. | PMID 21690388
- S462 phosphorylation: GSPHNPIsSVS____ | function: activity, induced; molecular association, regulation; intracellular localization | process: transcription, altered | protein binding: SMAD4 (induced) | PMID 9136927; 9335504
- S463 phosphorylation: SPHNPISsVS_____ | function: activity, induced; molecular association, regulation; intracellular localization | process: cell growth, inhibited; transcription, induced; transcription, altered | protein binding: SMAD4 (induced) | PMID 35573984; 9136927; 9335504
- S465 phosphorylation: HNPISSVs_______ | function: activity, induced; molecular association, regulation; intracellular localization | process: transcription, altered | protein binding: SMAD4 (induced) | PMID 9136927; 9335504
